Reaction: H(+) (MNXM1) [side 1] + alpha-L-galactopyranose-6-sulfate-(1,3)-beta-D-galactose (MNXM22495) [side 1] + ADP (MNXM40333) [side 1] + phosphate (MNXM9) [side 1] = alpha-L-galactopyranose-6-sulfate-(1,3)-beta-D-galactose (MNXM22495) [side 2] + ATP (MNXM3) [side 1] + H2O (WATER) [side 1]
Mass and charge balanced. Transport between compartments.
Compounds:
- H(+) (MNXM1; mnx:PROTON), H, charge 1, SMILES [H+]
- alpha-L-galactopyranose-6-sulfate-(1,3)-beta-D-galactose (MNXM22495; metacycM:CPD-13440), C12H21O14S, charge -1, SMILES O=S(=O)([O-])OC[C@@H]1O[C@@H](O[C@@H]2[C@@H](O)[C@H](O)O[C@H](CO)[C@@H]2O)[C@@H](O)[C@H](O)[C@@H]1O
- ADP (MNXM40333; chebi:456216), C10H12N5O10P2, charge -3, SMILES NC1=NC=NC2=C1N=CN2[C@@H]1O[C@H](COP(=O)([O-])OP(=O)([O-])[O-])[C@@H](O)[C@H]1O
- phosphate (MNXM9; chebi:43474), HO4P, charge -2, SMILES [H]OP(=O)([O-])[O-]
- ATP (MNXM3; chebi:30616), C10H12N5O13P3, charge -4, SMILES NC1=NC=NC2=C1N=CN2[C@@H]1O[C@H](COP(=O)([O-])OP(=O)([O-])OP(=O)([O-])[O-])[C@@H](O)[C@H]1O
- H2O (WATER; mnx:WATER), H2O, charge 0, SMILES [H]O[H]

The same reaction in each source database:
- ModelSEED: H2O [inside] + ATP [inside] + LS6-G [outside] = ADP [inside] + Phosphate [inside] + H+ [inside] + LS6-G [inside]

Names: ATP phosphohydrolase (disaccharide-importing); 3.6.3.18-RXN.ce.metaexp.CPD-13440_CPD-13440; oligosaccharide-transporting ATPase
EC numbers: 3.6.3.18 (Transferred entry: 7.5.2.2)
Source identifiers: ModelSEED rxn18537
MetaNetX MNXR174856
